MNXR132050: beta-aspartyl-peptidase

Reaction: L-aspartate (MNXM1364497) + L-arginine (MNXM739527) = L-4-(L-arginin-2-N-yl)aspartate (MNXM8339) + H2O (WATER)
Mass and charge balanced.
Compounds:
- L-aspartate (MNXM1364497; chebi:29991), C4H6NO4, charge -1, SMILES [NH3+][C@@H](CC(=O)[O-])C(=O)[O-]
- L-arginine (MNXM739527; chebi:32682), C6H15N4O2, charge 1, SMILES NC(=[NH2+])NCCC[C@H]([NH3+])C(=O)[O-]
- L-4-(L-arginin-2-N-yl)aspartate (MNXM8339; chebi:137991), C10H19N5O5, charge 0, SMILES NC(=[NH2+])NCCC[C@H](NC(=O)C[C@H]([NH3+])C(=O)[O-])C(=O)[O-]
- H2O (WATER; mnx:WATER), H2O, charge 0, SMILES [H]O[H]
EC numbers: 3.4.19.5 (beta-aspartyl-peptidase)

The same reaction in each source database:
- MetaCyc RXN-21711: N-beta-aspartyl-L-arginine + H2O => L-aspartate + L-arginine
- SABIO-RK 13447: H2O + beta-L-Aspartyl-L-arginine = L-Aspartate + L-Arginine
